MNXR109495: D-arabino-hex-3-ulose-6-phosphate formaldehyde-lyase (D-ribulose-5-phosphate-forming)

Reaction: formaldehyde + D-ribulose 5-phosphate = D-arabino-hex-3-ulose 6-phosphate
Mass and charge balanced.
EC numbers: 4.1.2.43 (3-hexulose-6-phosphate synthase)

The same reaction in each source database:
- KEGG R05338 (D-arabino-hex-3-ulose-6-phosphate formaldehyde-lyase (D-ribulose-5-phosphate-forming)): D-Ribulose 5-phosphate + Formaldehyde <=> D-arabino-Hex-3-ulose 6-phosphate
- MetaCyc R10-RXN: hexulose 6-phosphate <=> D-ribulose 5-phosphate + formaldehyde
- Rhea 25201: D-ribulose 5-phosphate + formaldehyde = D-arabino-hex-3-ulose 6-phosphate
- SABIO-RK 561: D-Ribulose 5-phosphate + Formaldehyde = D-Arabino-6-hexulose 3-phosphate
- ModelSEED rxn03643 (D-arabino-hex-3-ulose-6-phosphate formaldehyde-lyase (D-ribulose-5-phosphate-forming); 3-hexulose phosphate synthase; 3-hexulose-6-phosphate synthase; 3-hexulosephosphate synthase; D-arabino-3-Hexulose 6-phosphate formaldehyde-lyase; D-arabino-3-hexulose 6-phosphate formaldehyde-lyase; HPS; R05338): Formaldehyde + D-Ribulose5-phosphate = D-arabino-6-Phospho-hex-3-ulose
